A drug

## Properties
- Formula: C20H24F2N4O3
- Exact mass: 406.1816
- Mol weight: 406.43

## Efficacy
- Anti-inflammatory, Aggrecanase inhibitor

## Targets
- ADAMTS5

This drug is Aldumastat (USAN).
KEGG drug D11995

## Classification
- Target-based classification of drugs > Peptidases and inhibitors > Metallo peptidases > Family M12 > ADAMTS5

## Comment
- Treatment of osteoarthritis

## Cross-references
- CAS: 1957278-93-1
- PubChem: 497620408
- PDB-CCD: OU5[PDBj]
